Operon: yddLKJ
Species: Escherichia coli K-12 MG1655
Database: RegulonDB 14.5
Location: 1544384-1546028, reverse strand
Promoter sequences: the transcription start is the capital letter

Genes in order:
1. yddL (b1472): putative uncharacterized protein YddL
2. yddK (b1471): leucine-rich repeat domain-containing protein YddK
3. yddJ (b1470): uncharacterized protein YddJ

Transcription units:
- yddL, yddK, yddJ. Weak evidence.
